Phosphatidylcholine Biosynthesis PC(11D3/11D3) (SMP0030241, PW031122)

Organism: Homo sapiens
Category: Metabolite Pathway / Metabolic

Summary
Phosphatidylcholines (PC) are a class of phospholipids that incorporate a phosphocholine headgroup into a diacylglycerol backbone. They are the most abundant phospholipid in eukaryotic cell membranes and has both structural and signalling roles. In eukaryotes, there exist two phosphatidylcholine biosynthesis pathways: the Kennedy pathway and the methylation pathway. The Kennedy pathway begins with the direct phosphorylation of free choline into phosphocholine followed by conversion into CDP-choline and subsequently phosphatidylcholine. It is the major synthesis route in animals. The methylation pathway involves the 3 successive methylations of phosphatidylethanolamine to form phosphatidylcholine. The first reaction of the Kennedy pathway involves the cytosol-localized enzyme choline/ethanolamine kinase catalyzing the conversion of choline into phosphocholine. Second, choline-phosphate cytidylyltransferase, localized to the endoplasmic reticulum membrane, catalyzes the conversion of phosphocholine to CDP-choline. Last, choline/ethanolaminephosphotransferase catalyzes phosphatidylcholine biosynthesis from CDP-choline. It requires either magnesium or manganese ions as cofactors. A parallel Kennedy pathway forms phosphatidylethanolamine from ethanolamine - the only difference being a different enzyme, ethanolamine-phosphate cytidylyltransferase, catalyzing the second step. Phosphatidylethanolamine is also synthesized from phosphatidylserine in the mitochondrial membrane by phosphatidylserine decarboxylase. Phosphatidylethanolamine funnels into the methylation pathway in which phosphatidylethanolamine N-methyltransferase (PEMT) then catalyzes three sequential N-methylation steps to convert phosphatidylethanolamine to phosphatidylcholine. PEMT uses S-adenosyl-L-methionine as a methyl donor.

Reactions and transport
1. PS(11D3/11D3) => Carbon dioxide + PE(11D3/11D3); catalysed by Phosphatidylserine decarboxylase proenzyme (PISD)
2. PE(11D3/11D3) + S-Adenosylmethionine => S-Adenosylhomocysteine + PE-NMe(11D3/11D3); catalysed by Phosphatidylethanolamine N-methyltransferase (PEMT)
3. PE-NMe(11D3/11D3) + S-Adenosylmethionine => S-Adenosylhomocysteine + PE-NMe2(11D3/11D3); catalysed by Phosphatidylethanolamine N-methyltransferase (PEMT); EC 2.1.1.71
4. PE-NMe2(11D3/11D3) + S-Adenosylmethionine => S-Adenosylhomocysteine + PC(11D3/11D3); catalysed by Phosphatidylethanolamine N-methyltransferase (PEMT); EC 2.1.1.71
5. Ethanolamine + Adenosine triphosphate => Adenosine diphosphate + Hydrogen Ion + O-Phosphoethanolamine; catalysed by Choline kinase alpha (CHKA); EC 2.7.1.82
6. Cytidine triphosphate + O-Phosphoethanolamine => CDP-Ethanolamine + Pyrophosphate; catalysed by Ethanolamine-phosphate cytidylyltransferase (PCYT2); EC 2.7.7.14
7. CDP-Ethanolamine + DG(11D3/11D3/0:0) => Cytidine monophosphate + PE(11D3/11D3); catalysed by Choline/ethanolaminephosphotransferase 1 (CEPT1)
8. Choline + Adenosine triphosphate => Adenosine diphosphate + Phosphorylcholine; catalysed by Choline kinase alpha (CHKA)
9. Cytidine triphosphate + Phosphorylcholine => CDP-Choline + Pyrophosphate; catalysed by Choline-phosphate cytidylyltransferase A (PCYT1A); EC 2.7.7.15
10. CDP-Choline + DG(11D3/11D3/0:0) => Cytidine monophosphate + PC(11D3/11D3) + Hydrogen Ion; catalysed by Choline/ethanolaminephosphotransferase 1 (CEPT1)

Proteins
Phosphatidylethanolamine N-methyltransferase (PEMT, Q9UBM1); Phosphatidylserine decarboxylase proenzyme (PISD, Q9UG56); Ethanolamine-phosphate cytidylyltransferase (PCYT2, Q99447); Choline/ethanolaminephosphotransferase 1 (CEPT1, Q9Y6K0); Choline kinase alpha (CHKA, P35790); Choline-phosphate cytidylyltransferase A (PCYT1A, P49585)

Metabolites
Adenosine diphosphate; Adenosine triphosphate; CDP-Choline; CDP-Ethanolamine; Carbon dioxide; Choline; Cytidine monophosphate; Cytidine triphosphate; DG(11D3/11D3/0:0); Ethanolamine; Hydrogen Ion; O-Phosphoethanolamine; PC(11D3/11D3); PE(11D3/11D3); PE-NMe(11D3/11D3); PE-NMe2(11D3/11D3); PS(11D3/11D3); Phosphorylcholine; Pyrophosphate; S-Adenosylhomocysteine; S-Adenosylmethionine

References
PMID 19915674, PMID 22791820, PMID 10893425, PMID 24387990, PMID 24387991, PMID 7918629, PMID 9083101, PMID 14702039